Curated chemical-gene interactions, Comparative Toxicogenomics Database
Organism: Homo sapiens

Effects on cell and tissue processes:
- the compound inhibits the reaction [oligomycin A results in increased negative regulation of ATP biosynthetic process], in HeLa Cells (PMID 28942281)

Compound: compound 968 (MeSH C000598981)
